A glycan

## Properties
- Mass: 1776.6
- Composition: (Gal)3 (GalNAc)1 (GlcNAc)2 (Neu5Ac)2 (S)1

The glycan described above: (Gal)3 (GalNAc)1 (GlcNAc)2 (Neu5Ac)2 (S)1
KEGG glycan G04310

## Cross-references
- CCSD
- GlyTouCan: G10925II
- JCGGDB: JCGG-STR010857
